# Cefuroxime axetil (JP18/USP/INN)
KEGG drug D00914
Also called: Ceftin (TN)

Properties:
* Formula: C20H22N4O10S
* Exact mass: 510.1057
* Mol weight: 510.48

Efficacy:
* Antibacterial, Cell wall biosynthesis inhibitor

Diseases:
* Uncomplicated urinary tract infections
* Gonorrhea
* Lyme disease

Targets:
* penicillin binding protein

Pathways of the targets:
* Peptidoglycan biosynthesis (ko00550)

Class:
* Antibacterial
* DG01710  beta-Lactam antibiotic
* DG01714  Cephalosporin skeleton group
* DG01488  Cephem
* DG01775  Second-generation cephalosporin
* DG01804  Oxyimino beta-lactam

Products:
* CEFUROXIME AXETIL (A-S Medication Solutions), CEFUROXIME AXETIL (A-S Medication Solutions), CEFUROXIME AXETIL (A-S Medication Solutions), CEFUROXIME AXETIL (A-S Medication Solutions), CEFUROXIME AXETIL (A-S Medication Solutions), CEFUROXIME AXETIL (A-S Medication Solutions), CEFUROXIME AXETIL (American Health Packaging), CEFUROXIME AXETIL (Ascend Laboratories), CEFUROXIME AXETIL (Aurobindo Pharma Limited), CEFUROXIME AXETIL (Bryant Ranch Prepack), CEFUROXIME AXETIL (Bryant Ranch Prepack), CEFUROXIME AXETIL (Bryant Ranch Prepack), CEFUROXIME AXETIL (Bryant Ranch Prepack), CEFUROXIME AXETIL (Coupler LLC), CEFUROXIME AXETIL (Coupler LLC), CEFUROXIME AXETIL (Golden State Medical Supply), CEFUROXIME AXETIL (Major Pharmaceuticals), CEFUROXIME AXETIL (NorthStar Rx LLC), CEFUROXIME AXETIL (NuCare Pharmaceuticals), CEFUROXIME AXETIL (NuCare Pharmaceuticals), CEFUROXIME AXETIL (NuCare Pharmaceuticals), CEFUROXIME AXETIL (PD-Rx Pharmaceuticals), CEFUROXIME AXETIL (PD-Rx Pharmaceuticals), CEFUROXIME AXETIL (PD-Rx Pharmaceuticals), CEFUROXIME AXETIL (PD-Rx Pharmaceuticals), CEFUROXIME AXETIL (Preferred Pharmaceuticals), CEFUROXIME AXETIL (Proficient Rx LP), CEFUROXIME AXETIL (REMEDYREPACK), CEFUROXIME AXETIL (RedPharm Drug), CEFUROXIME AXETIL (Redpharm Drug), CEFUROXIME AXETIL (Redpharm Drug), CEFUROXIME AXETIL (Redpharm Drug), CEFUROXIME AXETIL (Rising Pharma Holdings)

Classification:
* Anatomical Therapeutic Chemical (ATC) classification > J ANTIINFECTIVES FOR SYSTEMIC USE > J01 ANTIBACTERIALS FOR SYSTEMIC USE > J01D OTHER BETA-LACTAM ANTIBACTERIALS > J01DC Second-generation cephalosporins > J01DC02 Cefuroxime
* Anatomical Therapeutic Chemical (ATC) classification > S SENSORY ORGANS > S01 OPHTHALMOLOGICALS > S01A ANTIINFECTIVES > S01AA Antibiotics > S01AA27 Cefuroxime
* USP drug classification > Antibacterials > Beta-lactam, Cephalosporins > Cefuroxime
* Therapeutic category of drugs in Japan > 6  Agents against pathologic organisms and parasites > 61  Antibiotics > 613  Acting mainly on gram-positive and gram-negative bacteria > 6132  Cephem antibioitics
* Drug groups > Antibacterial > DG01710  beta-Lactam antibiotic > DG01714  Cephalosporin skeleton group > DG01488  Cephem > DG00558  Cefuroxime
* Drug groups > Antibacterial > DG01775  Second-generation cephalosporin > DG00558  Cefuroxime
* Drug groups > Antibacterial > DG01804  Oxyimino beta-lactam > DG00558  Cefuroxime
* Drug classes > Antibacterial > DG01488  Cephem
* Antimicrobials > Antibacterials > Cell wall biosynthesis inhibitor, beta-lactam > Second-generation cephalosporin
* Drugs listed in the Japanese Pharmacopoeia > Chemicals
* Prodrugs [br08324.html]

Comment:
* Active form of prodrug: Cefuroxime
* Same as: C08107
* Therapeutic category: 6132
* ATC code: J01DC02 S01AA27
* Chemical structure group: DG00558
* Product (DG00558): D00914<JP/US> D00915<US>

Cross-references:
* CAS: 64544-07-6
* PubChem: 7847977
* LigandBox: D00914
* NIKKAJI: J111.110H
